A KEGG organism pathway
Organism: Homo sapiens (human) (Eukaryotes > Animals > Mammals > Primates)

[Reaction sequence 1]
(1) L-Leucine <=> 4-Methyl-2-oxopentanoate. L-Leucine + 2-Oxoglutarate <=> 4-Methyl-2-oxopentanoate + L-Glutamate (R01090, EC 2.6.1.42). Catalysed by branched-chain amino acid aminotransferase: BCAT1 (586), BCAT2 (587).
(2) 4-Methyl-2-oxopentanoate + Enzyme N6-(lipoyl)lysine => [Dihydrolipoyllysine-residue (2-methylpropanoyl)transferase] S-(3-methylbutanoyl)dihydrolipoyllysine. 4-Methyl-2-oxopentanoate + Thiamin diphosphate <=> 3-Methyl-1-hydroxybutyl-ThPP + CO2 (R07601, EC 1.2.4.4). Catalysed by 2-oxoisovalerate dehydrogenase E1 component subunit alpha: BCKDHA (593); 2-oxoisovalerate dehydrogenase E1 component subunit beta: BCKDHB (594). Then: 3-Methyl-1-hydroxybutyl-ThPP + Enzyme N6-(lipoyl)lysine <=> [Dihydrolipoyllysine-residue (2-methylpropanoyl)transferase] S-(3-methylbutanoyl)dihydrolipoyllysine + Thiamin diphosphate (R07602, EC 1.2.4.4). Catalysed by 2-oxoisovalerate dehydrogenase E1 component subunit alpha: BCKDHA; 2-oxoisovalerate dehydrogenase E1 component subunit beta: BCKDHB.
(3) [Dihydrolipoyllysine-residue (2-methylpropanoyl)transferase] S-(3-methylbutanoyl)dihydrolipoyllysine => 3-Methylbutanoyl-CoA + Enzyme N6-(dihydrolipoyl)lysine. 3-Methylbutanoyl-CoA + Enzyme N6-(dihydrolipoyl)lysine <=> CoA + [Dihydrolipoyllysine-residue (2-methylpropanoyl)transferase] S-(3-methylbutanoyl)dihydrolipoyllysine (R04097, EC 2.3.1.168). Catalysed by 2-oxoisovalerate dehydrogenase E2 component (dihydrolipoyl transacylase): DBT (1629).
(4) Enzyme N6-(dihydrolipoyl)lysine => Enzyme N6-(lipoyl)lysine. Enzyme N6-(dihydrolipoyl)lysine + NAD+ <=> Enzyme N6-(lipoyl)lysine + NADH + H+ (R07618, EC 1.8.1.4). Catalysed by dihydrolipoyl dehydrogenase: DLD (1738).
(5) From the product of step 3: 3-Methylbutanoyl-CoA => 3-Methylcrotonyl-CoA. 3-Methylbutanoyl-CoA + FAD <=> 3-Methylcrotonyl-CoA + FADH2 (R04095, EC 1.3.8.4, 1.3.8.7). Catalysed by acyl-CoA dehydrogenase: ACADM (34); isovaleryl-CoA dehydrogenase: IVD (3712).
(6) 3-Methylcrotonyl-CoA => 3-Methylglutaconyl-CoA. ATP + 3-Methylcrotonyl-CoA + HCO3- <=> ADP + Orthophosphate + 3-Methylglutaconyl-CoA (R04138, EC 6.4.1.4). Catalysed by 3-methylcrotonyl-CoA carboxylase alpha subunit: MCCC1 (56922); 3-methylcrotonyl-CoA carboxylase beta subunit: MCCC2 (64087).
(7) 3-Methylglutaconyl-CoA <=> (S)-3-Hydroxy-3-methylglutaryl-CoA. (S)-3-Hydroxy-3-methylglutaryl-CoA <=> 3-Methylglutaconyl-CoA + H2O (R02085, EC 4.2.1.18). Catalysed by methylglutaconyl-CoA hydratase: AUH (549).
(8) (S)-3-Hydroxy-3-methylglutaryl-CoA => Acetoacetate. (S)-3-Hydroxy-3-methylglutaryl-CoA <=> Acetyl-CoA + Acetoacetate (R01360, EC 4.1.3.4). Catalysed by hydroxymethylglutaryl-CoA lyase: HMGCL (3155), HMGCLL1 (54511).

[Reaction sequence 2]
(1) Propanoyl-CoA => (S)-Methylmalonyl-CoA. ATP + Propanoyl-CoA + HCO3- <=> ADP + Orthophosphate + (S)-Methylmalonyl-CoA (R01859, EC 6.4.1.3). Catalysed by propionyl-CoA carboxylase alpha subunit: PCCA (5095); propionyl-CoA carboxylase beta subunit: PCCB (5096).
(2) (S)-Methylmalonyl-CoA <=> (R)-Methylmalonyl-CoA. (R)-Methylmalonyl-CoA <=> (S)-Methylmalonyl-CoA (R02765, EC 5.1.99.1). Catalysed by methylmalonyl-CoA/ethylmalonyl-CoA epimerase: MCEE (84693).
(3) (R)-Methylmalonyl-CoA <=> Succinyl-CoA (R00833, EC 5.4.99.2). Catalysed by methylmalonyl-CoA mutase: MMUT (4594).

[Further reactions]
3-Methyl-2-oxobutanoic acid + Thiamin diphosphate => 2-Methyl-1-hydroxypropyl-ThPP. 3-Methyl-2-oxobutanoic acid + Thiamin diphosphate <=> 2-Methyl-1-hydroxypropyl-ThPP + CO2 (R07599, EC 1.2.4.4). Catalysed by 2-oxoisovalerate dehydrogenase E1 component subunit alpha: BCKDHA; 2-oxoisovalerate dehydrogenase E1 component subunit beta: BCKDHB.
2-Methyl-1-hydroxypropyl-ThPP + Enzyme N6-(lipoyl)lysine <=> [Dihydrolipoyllysine-residue (2-methylpropanoyl)transferase] S-(2-methylpropanoyl)dihydrolipoyllysine + Thiamin diphosphate (R07600, EC 1.2.4.4). Catalysed by 2-oxoisovalerate dehydrogenase E1 component subunit alpha: BCKDHA; 2-oxoisovalerate dehydrogenase E1 component subunit beta: BCKDHB.
(S)-3-Methyl-2-oxopentanoic acid + Thiamin diphosphate => 2-Methyl-1-hydroxybutyl-ThPP. (S)-3-Methyl-2-oxopentanoic acid + Thiamin diphosphate <=> 2-Methyl-1-hydroxybutyl-ThPP + CO2 (R07603, EC 1.2.4.4). Catalysed by 2-oxoisovalerate dehydrogenase E1 component subunit alpha: BCKDHA; 2-oxoisovalerate dehydrogenase E1 component subunit beta: BCKDHB.
Enzyme N6-(lipoyl)lysine + 2-Methyl-1-hydroxybutyl-ThPP => [Dihydrolipoyllysine-residue (2-methylpropanoyl)transferase] S-(2-methylbutanoyl)dihydrolipoyllysine + Thiamin diphosphate. 2-Methyl-1-hydroxybutyl-ThPP + Enzyme N6-(lipoyl)lysine <=> [Dihydrolipoyllysine-residue (2-methylpropanoyl)transferase] S-(2-methylbutanoyl)dihydrolipoyllysine + Thiamin diphosphate (R07604, EC 1.2.4.4). Catalysed by 2-oxoisovalerate dehydrogenase E1 component subunit alpha: BCKDHA; 2-oxoisovalerate dehydrogenase E1 component subunit beta: BCKDHB.
[Dihydrolipoyllysine-residue (2-methylpropanoyl)transferase] S-(2-methylbutanoyl)dihydrolipoyllysine => (S)-2-Methylbutanoyl-CoA + Enzyme N6-(dihydrolipoyl)lysine. (S)-2-Methylbutanoyl-CoA + Enzyme N6-(dihydrolipoyl)lysine <=> CoA + [Dihydrolipoyllysine-residue (2-methylpropanoyl)transferase] S-(2-methylbutanoyl)dihydrolipoyllysine (R03174, EC 2.3.1.168). Catalysed by 2-oxoisovalerate dehydrogenase E2 component (dihydrolipoyl transacylase): DBT.
(S)-2-Methylbutanoyl-CoA => 2-Methylbut-2-enoyl-CoA. (S)-2-Methylbutanoyl-CoA + Acceptor <=> 2-Methylbut-2-enoyl-CoA + Reduced acceptor (R03172, EC 1.3.8.1, 1.3.8.5, 1.3.8.7). Catalysed by butyryl-CoA dehydrogenase: ACADS (35); acyl-CoA dehydrogenase: ACADM; short-chain 2-methylacyl-CoA dehydrogenase: ACADSB (36).
2-Methylbut-2-enoyl-CoA => (2S,3S)-3-Hydroxy-2-methylbutanoyl-CoA. (2S,3S)-3-Hydroxy-2-methylbutanoyl-CoA <=> 2-Methylbut-2-enoyl-CoA + H2O (R04204, EC 4.2.1.17). Catalysed by enoyl-CoA hydratase: ECHS1 (1892); enoyl-CoA hydratase / 3-hydroxyacyl-CoA dehydrogenase / 3,2-trans-enoyl-CoA isomerase: EHHADH (1962); enoyl-CoA hydratase / long-chain 3-hydroxyacyl-CoA dehydrogenase: HADHA (3030).
(2S,3S)-3-Hydroxy-2-methylbutanoyl-CoA <=> 2-Methylacetoacetyl-CoA. (2S,3S)-3-Hydroxy-2-methylbutanoyl-CoA + NAD+ <=> 2-Methylacetoacetyl-CoA + NADH + H+ (R04203, EC 1.1.1.178, 1.1.1.35). Catalysed by 3-hydroxyacyl-CoA dehydrogenase: HADH (3033); enoyl-CoA hydratase / 3-hydroxyacyl-CoA dehydrogenase / 3,2-trans-enoyl-CoA isomerase: EHHADH; 3-hydroxyacyl-CoA dehydrogenase / 3-hydroxy-2-methylbutyryl-CoA dehydrogenase: HSD17B10 (3028).
2-Methylacetoacetyl-CoA => Propanoyl-CoA + Acetyl-CoA. Propanoyl-CoA + Acetyl-CoA <=> CoA + 2-Methylacetoacetyl-CoA (R00927, EC 2.3.1.16). Catalysed by acetyl-CoA acyltransferase 2: ACAA2 (10449); acetyl-CoA acyltransferase: HADHB (3032); acetyl-CoA acyltransferase 1: ACAA1 (30).
Acetyl-CoA <=> Acetoacetyl-CoA. 2 Acetyl-CoA <=> CoA + Acetoacetyl-CoA (R00238, EC 2.3.1.16, 2.3.1.9). Catalysed by acetyl-CoA C-acetyltransferase: ACAT1 (38), ACAT2 (39); acetyl-CoA acyltransferase 2: ACAA2; acetyl-CoA acyltransferase: HADHB; acetyl-CoA acyltransferase 1: ACAA1.
Acetyl-CoA + Acetoacetyl-CoA => (S)-3-Hydroxy-3-methylglutaryl-CoA. (S)-3-Hydroxy-3-methylglutaryl-CoA + CoA <=> Acetyl-CoA + H2O + Acetoacetyl-CoA (R01978, EC 2.3.3.10). Catalysed by hydroxymethylglutaryl-CoA synthase: HMGCS1 (3157), HMGCS2 (3158).
[Dihydrolipoyllysine-residue (2-methylpropanoyl)transferase] S-(2-methylpropanoyl)dihydrolipoyllysine => 2-Methylpropanoyl-CoA + Enzyme N6-(dihydrolipoyl)lysine. 2-Methylpropanoyl-CoA + Enzyme N6-(dihydrolipoyl)lysine <=> CoA + [Dihydrolipoyllysine-residue (2-methylpropanoyl)transferase] S-(2-methylpropanoyl)dihydrolipoyllysine (R02662, EC 2.3.1.168). Catalysed by 2-oxoisovalerate dehydrogenase E2 component (dihydrolipoyl transacylase): DBT.
2-Methylpropanoyl-CoA => 2-Methylprop-2-enoyl-CoA. 2-Methylpropanoyl-CoA + Acceptor <=> 2-Methylprop-2-enoyl-CoA + Reduced acceptor (R02661, EC 1.3.8.1, 1.3.8.5, 1.3.8.7, 1.3.99.-). Catalysed by butyryl-CoA dehydrogenase: ACADS; acyl-CoA dehydrogenase: ACADM; short-chain 2-methylacyl-CoA dehydrogenase: ACADSB; isobutyryl-CoA dehydrogenase: ACAD8 (27034).
2-Methylprop-2-enoyl-CoA => (S)-3-Hydroxyisobutyryl-CoA. 2-Methylprop-2-enoyl-CoA + H2O <=> (S)-3-Hydroxyisobutyryl-CoA (R04224, EC 4.2.1.17). Catalysed by enoyl-CoA hydratase: ECHS1; enoyl-CoA hydratase / 3-hydroxyacyl-CoA dehydrogenase / 3,2-trans-enoyl-CoA isomerase: EHHADH; enoyl-CoA hydratase / long-chain 3-hydroxyacyl-CoA dehydrogenase: HADHA.
(S)-3-Hydroxyisobutyryl-CoA => (S)-3-Hydroxyisobutyrate. (S)-3-Hydroxyisobutyryl-CoA + H2O <=> CoA + (S)-3-Hydroxyisobutyrate (R05064, EC 3.1.2.4). Catalysed by 3-hydroxyisobutyryl-CoA hydrolase: HIBCH (26275).
(S)-3-Hydroxyisobutyrate <=> (S)-Methylmalonate semialdehyde. (S)-3-Hydroxyisobutyrate + NAD+ <=> (S)-Methylmalonate semialdehyde + NADH + H+ (R05066, EC 1.1.1.31). Catalysed by 3-hydroxyisobutyrate dehydrogenase: HIBADH (11112).
(S)-Methylmalonate semialdehyde => Methylmalonate. (S)-Methylmalonate semialdehyde + NAD+ + H2O <=> Methylmalonate + NADH + H+ (R03869, EC 1.2.1.3). Catalysed by aldehyde dehydrogenase (NAD+): ALDH2 (217), ALDH1B1 (219), ALDH3A2 (224); aldehyde dehydrogenase family 9 member A1: ALDH9A1 (223); aldehyde dehydrogenase family 7 member A1: ALDH7A1 (501).
Methylmalonate => (R)-Methylmalonyl-CoA. Methylmalonate + CoA + ATP <=> (R)-Methylmalonyl-CoA + AMP + Diphosphate (R03383, EC 6.2.1.-). Catalysed by malonyl-CoA/methylmalonyl-CoA synthetase: ACSF3 (197322).
(S)-Methylmalonate semialdehyde => Methylmalonate. Methylmalonate + Hydrogen peroxide <=> (S)-Methylmalonate semialdehyde + Oxygen + H2O (R03871, EC 1.2.3.1). Catalysed by aldehyde oxidase: AOX1 (316).
3-Methylcrotonyl-CoA <=> 3-Hydroxyisovaleryl-CoA. 3-Hydroxyisovaleryl-CoA <=> 3-Methylcrotonyl-CoA + H2O (R04137, EC 4.2.1.17). Catalysed by enoyl-CoA hydratase: ECHS1; enoyl-CoA hydratase / 3-hydroxyacyl-CoA dehydrogenase / 3,2-trans-enoyl-CoA isomerase: EHHADH; enoyl-CoA hydratase / long-chain 3-hydroxyacyl-CoA dehydrogenase: HADHA.
Acetoacetate <=> Acetoacetyl-CoA. Succinyl-CoA + Acetoacetate <=> Succinate + Acetoacetyl-CoA (R00410, EC 2.8.3.5). Catalysed by 3-oxoacid CoA-transferase: OXCT1 (5019), OXCT2 (64064).
Acetoacetate => Acetoacetyl-CoA. ATP + Acetoacetate + CoA <=> AMP + Diphosphate + Acetoacetyl-CoA (R01357, EC 6.2.1.16). Catalysed by acetoacetyl-CoA synthetase: AACS (65985).
L-Valine <=> 3-Methyl-2-oxobutanoic acid. L-Valine + 2-Oxoglutarate <=> 3-Methyl-2-oxobutanoic acid + L-Glutamate (R01214, EC 2.6.1.42). Catalysed by branched-chain amino acid aminotransferase: BCAT1, BCAT2.
(R)-3-Amino-2-methylpropanoate <=> 2-Methyl-3-oxopropanoate. (R)-3-Amino-2-methylpropanoate + Pyruvate <=> 2-Methyl-3-oxopropanoate + L-Alanine (R02050, EC 2.6.1.40). Catalysed by alanine-glyoxylate transaminase / (R)-3-amino-2-methylpropionate-pyruvate transaminase: AGXT2 (64902).
2-Methyl-3-oxopropanoate => Propanoyl-CoA. 2-Methyl-3-oxopropanoate + CoA + NAD+ <=> Propanoyl-CoA + CO2 + NADH + H+ (R00922, EC 1.2.1.27). Catalysed by malonate-semialdehyde dehydrogenase (acetylating) / methylmalonate-semialdehyde dehydrogenase: ALDH6A1 (4329).
L-Isoleucine => (S)-3-Methyl-2-oxopentanoic acid. L-Isoleucine + H2O + Oxygen <=> (S)-3-Methyl-2-oxopentanoic acid + Ammonia + Hydrogen peroxide (R02197, EC 1.4.3.2). Catalysed by L-amino-acid oxidase: IL4I1 (259307).
L-Isoleucine <=> (S)-3-Methyl-2-oxopentanoic acid. L-Isoleucine + 2-Oxoglutarate <=> (S)-3-Methyl-2-oxopentanoic acid + L-Glutamate (R02199, EC 2.6.1.42). Catalysed by branched-chain amino acid aminotransferase: BCAT1, BCAT2.
L-3-Aminoisobutanoate <=> (S)-Methylmalonate semialdehyde. L-3-Aminoisobutanoate + 2-Oxoglutarate <=> (S)-Methylmalonate semialdehyde + L-Glutamate (R04188, EC 2.6.1.22). Catalysed by 4-aminobutyrate aminotransferase / (S)-3-amino-2-methylpropionate transaminase: ABAT (18).

[Compounds on the reference map, across all species]
Acetyl-CoA; Thiamin diphosphate; Succinyl-CoA; Propanoyl-CoA; L-Leucine; 3-Methyl-2-oxobutanoic acid; Acetoacetate; L-Valine; 4-Methyl-2-oxopentanoate; Acetoacetyl-CoA; 2-Methyl-3-oxopropanoate; (S)-3-Hydroxy-3-methylglutaryl-CoA; L-Isoleucine; 2-Methylpropanoyl-CoA; (S)-3-Methyl-2-oxopentanoic acid; (S)-Methylmalonyl-CoA; (R)-3-Amino-2-methylpropanoate; (R)-Methylmalonyl-CoA; Methylmalonate; 3-Methylbutanoyl-CoA; 3-Methylcrotonyl-CoA; 3-Methylglutaconyl-CoA; L-3-Aminoisobutanoate; 2-Methylacetoacetyl-CoA; 2-Methylbut-2-enoyl-CoA; 2-Methylprop-2-enoyl-CoA; (2S,3S)-3-Hydroxy-2-methylbutanoyl-CoA; Branched chain fatty acid; 3-Hydroxyisovaleryl-CoA; (S)-3-Hydroxyisobutyryl-CoA; (S)-3-Hydroxyisobutyrate; (S)-Methylmalonate semialdehyde; Enzyme N6-(lipoyl)lysine; Enzyme N6-(dihydrolipoyl)lysine; 3-Methyl-1-hydroxybutyl-ThPP; [Dihydrolipoyllysine-residue (2-methylpropanoyl)transferase] S-(3-methylbutanoyl)dihydrolipoyllysine; 2-Methyl-1-hydroxypropyl-ThPP; [Dihydrolipoyllysine-residue (2-methylpropanoyl)transferase] S-(2-methylpropanoyl)dihydrolipoyllysine; 2-Methyl-1-hydroxybutyl-ThPP; [Dihydrolipoyllysine-residue (2-methylpropanoyl)transferase] S-(2-methylbutanoyl)dihydrolipoyllysine; (S)-2-Methylbutanoyl-CoA; 3-Hydroxyisovalerate

The pathway described above: Valine, leucine and isoleucine degradation - Homo sapiens (human)
KEGG pathway hsa00280
Class: Metabolism > Amino acid metabolism

[Modules complete in this genome]
Leucine degradation, leucine => acetoacetate + acetyl-CoA (M00036)
Propanoyl-CoA metabolism, propanoyl-CoA => succinyl-CoA (M00741)

[Network elements]
Branched-chain amino acids degradation 1 (N00832): [Leu,Val,Ile] -- BCAT1/2 -> [KIC,KIV,KMV]
Propanoyl-CoA metabolism (N00842): Propanoyl-CoA -- (PCCA+PCCB) >> MCEE >> MMUT -> Succinyl-CoA
Leucine degradation (N00851): IV-CoA -- (IVD,ACADM) >> MCCC1/2 >> AUH >> (HMGCL,HMGCLL1) -> AcCoA
Valine degradation (N00852): IB-CoA -- (ACADS,ACAD8,ACADM) >> (ECHS1,HADHA) >> HIBCH >> HIBADH >> ALDH6A1 -> Propanoyl-CoA
Isoleucine degradation (N00856): 2-MB-CoA -- (ACADS,ACADSB,ACADM) >> (ECHS1,HADHA) >> (HSD17B10,HADH) >> (ACAA1/2,HADHB) -> Propanoyl-CoA
Dihydrolipoamide dehydrogenase (N01616): Dihydrolipoyl-E2 -- DLD -> Lipoyl-E2
Branched-chain amino acids degradation 2 (N01619): [KIC,KIV,KMV]+Lipoyl-E2 -- BCKDH >> DBT -> [IV-CoA,IB-CoA,2-MB-CoA]+Dihydrolipoyl-E2

[Related pathways]
Citrate cycle (TCA cycle); Pyrimidine metabolism; Valine, leucine and isoleucine biosynthesis; Propanoate metabolism; Terpenoid backbone biosynthesis
